The Pore-forming Trypanolytic Apolipoprotein A1 Factor (APOL1) Family (TC 1.C.127)
============================================================

Transporter Classification Database family. Class 1: Channels/Pores; subclass 1.C: Pore-Forming Toxins (Proteins and Peptides). 11 transport systems.

1.C.127.1.1  Human Apolipooprotein A1, APOL1, a tripanolytic factor of 398 aas and 4 possible α-helical TMSs in a 1 + 2 + 1 TMS arrangement. Pore-formation has been demonstrated in planar bilayer membranes. APOL1 inserts into such bilayers at acidic pH to form pH-gated non-selective cation channels that open upon pH neutralization. This corresponds to the pH changes encountered during endocytic-recycling, suggesting that APOL1 forms a cytotoxic cation channel in the parasite plasma membrane. Pore-formation is blocked by the serum resistance-associated VSG protein, SRA. See family discussion for a published description of this protein (Thomson and Finkelstein 2015). APOL1 risk variants induce opening of the mitochondrial permeability transition pore (Carney 2019). Cation channel conductance and pH gating of the innate immunity factor APOL1 is governed by pore lining residues in the C-terminal domain (Schaub et al. 2020). Two residues in the C-terminal domain (CTD), tyrosine-351 and glutamate-355 influence pH gating properties, and a single residue, aspartate-348, determines both cation selectivity and pH gating. Thus, the predicted transmembrane region closest to the APOL1 C-terminus is the pore-lining segment of this channel-forming protein (Schaub et al. 2020).
  Example: APOL1 of Homo sapiens
  Substrates: molecule
  Protein: APOL1 (O14791) - Apolipoprotein L1 - Homo sapiens (Human) - 3 TMS - Secreted

1.C.127.1.2  Uncharacterized protein of 566 aas and 4 TMSs in a 1 + 2 + 1 TMS arrangement.
  Example: UP of Takifugu rubripes (Torafugu)
  Protein: XP_029691789 - XP_029691789.1 uncharacterized protein LOC115249794 isoform X1 - Takifugu rubripes - 2 TMS

1.C.127.1.3  Apolipoprotein L domain-containing protein 1 isoform X1 of 319 aas and 2 TM
  Example: Apolipoprotein of Chrysemys picta bellii
  Protein: XP_005308982.1 - apolipoprotein L domain-containing protein 1 isoform X1 - Chrysemys picta bellii - 2 TMS

1.C.127.1.4  Uncharacterized protein of 1010 aas and 4 TMSs in a 1 (N-terminal) + 2 + 1 TMS arrangement.
  Example: UP of Tigriopus californicus (Marine copepod)
  Protein: TRY63775.1 - hypothetical protein TCAL_11499 - Tigriopus californicus - 2 TMS

1.C.127.1.5  Uncharacterized protein of 313 aas and 3 TMSs in a 2 + 1 TMS arrangement.
  Example: UP of Pygocentrus nattereri (red-bellied piranha)
  Protein: XP_017539558.1 - PREDICTED: apolipoprotein L6-like - Pygocentrus nattereri - 3 TMS

1.C.127.1.6  Uncharacterized protein of 1075 aas and possibly 6 TMSs in a 1 (N-terminal) + 1 + 2 + 2 TMS arrangement.
  Example: UP of Crassostrea virginica (eastern oyster)
  Protein: XP_022294365.1 - uncharacterized protein LOC111104627 - Crassostrea virginica - 2 TMS

1.C.127.1.7  Serine/threonine-protein kinase domain (N-terminus) and Lipoprotein domain (C-terminus) protein, Nek5, of 543 aas and 4 TMSs in a 2 + 2 TMS arrangement.
  Example: Kinase of Danio rerio
  Protein: XP_017212428.1 - serine/threonine-protein kinase Nek5 - Danio rerio - 2 TMS

1.C.127.1.8  Uncharacterized protein of 289 aas and 4 TMSs in a 2 + 2 TMS arrangement.
  Example: UP of Acropora millepora (cnidaria)
  Protein: XP_029191892.1 - uncharacterized protein LOC114958326 - Acropora millepora - 2 TMS

1.C.127.2.1  Uncharacterized protein of 536 aas and 2 TMSs. This bacterial protein shows sequence similarity to animal members of the family in the region showing the 2 TMSs.
  Example: UP of Helicobacter suis
  Protein: BBL55515.1 - hypothetical protein SNTW_10290 - Helicobacter suis - 2 TMS

1.C.127.2.2  Prolipoprotein of 553 aas and 0 TM
  Example: Lipoprotein of Helicobacter phage PtB89G
  Protein: ANT43148.1 - prolipoprotein - Helicobacter phage PtB89G

1.C.127.2.3  Uncharacterized protein of 700 aas and 1 - 3 TMSs, two of which may be adjacent to each other. This protein is annotated as a divalent metal ion transporter, but this is probably an error.
  Example: UP of Helicobacter canis
  Protein: KAA8711155.1 - divalent metal cation transporter - Helicobacter canis - 1 TMS